A lipid-related gene of Mus musculus (LIPID MAPS Proteome Database).

GO function: fatty acid transporter activity (IDA); long-chain fatty acid-CoA ligase activity (TAS)
GO process: bile acid metabolic process (IMP); fatty acid transport (IDA); ketone body biosynthetic process (IMP); long-chain fatty acid metabolic process (TAS); plasma membrane long-chain fatty acid transport (IMP); triglyceride mobilization (IMP)
GO component: basal plasma membrane (IDA); endoplasmic reticulum (TAS)
Domains: AMP-binding, conserved site; AMP-dependent synthetase/ligase

This is Slc27a5, solute carrier family 27 (fatty acid transporter), member 5 (Mus musculus).